superpathway of menaquinol-8 biosynthesis II (MetaCyc pathway)

9 reactions in ModelSEED biochemistry, ordered through shared intermediates.

1. H2O + Futalosine <=> HYXN + Dehypoxanthine futalosine
  futalosine ribohydrolase, rxn14263; EC 3.2.2.26
2. Dehypoxanthine futalosine => 2 H+ + Cyclic de-hypoxanthine futalosine
  R08588, rxn15754; EC 1.21.-.-
3. Cyclic de-hypoxanthine futalosine <=> 1,4-Dihydroxy-6-naphthoate + UNKNOWN
  RXN-10622.c, rxn20984
4. H+ + Farnesylfarnesylgeraniol + 1,4-Dihydroxy-6-naphthoate => CO2 + PPi + 2-Demethylmenaquinol 8
  RXN-10623.c, rxn20985; EC 2.5.1.-
5. S-Adenosyl-L-methionine + 2-Demethylmenaquinol 8 <=> S-Adenosyl-homocysteine + H+ + Menaquinol 8
  ADOMET-DMK-METHYLTRANSFER-RXN.c, rxn08130; EC 2.1.1.163
6. Chorismate => H2O + 3-[(1-Carboxyvinyl)oxy]benzoate
  chorismate hydro-lyase (3-[(1-carboxyvinyl)oxy]benzoate-forming), rxn40410; EC 4.2.1.151
7. H2O + S-Adenosyl-L-methionine + 3-[(1-Carboxyvinyl)oxy]benzoate => L-Methionine + H+ + H2CO3 + 6-amino-6-deoxyfutalosine
  S-adenosyl-L-methionine:3-[(1-carboxyvinyl)-oxy]benzoate adenosyltransferase (bicarbonate-hydrolysing, 6-amino-6-deoxyfutalosine-forming), rxn40411; EC 2.5.1.120
8. Adenosine + Chorismate + UNKNOWN <=> 6-amino-6-deoxyfutalosine
  RXN-12345.c, rxn22790
9. S-Adenosyl-L-methionine + Dehypoxanthine futalosine => L-Methionine + H+ + 5'-Deoxyadenosine + Cyclic de-hypoxanthine futalosine
  dehypoxanthine futalosine:S-adenosyl-L-methionine oxidoreductase (cyclizing), rxn39912; EC 1.21.98.1, 1.21.99.2

Classes: Menaquinol Biosynthesis; Quinol and Quinone Biosynthesis; Cofactor, Prosthetic Group, Electron Carrier, and Vitamin Biosynthesis

Contains: 1,4-dihydroxy-6-naphthoate biosynthesis I; demethylmenaquinol-8 biosynthesis II; menaquinol-8 biosynthesis